EC 3.2.1.68: isoamylase (BRENDA) (part 2 of 3)
Reaction: alpha-Glcp-(1-3)-alpha-Glcp-(1-6)-[alpha-Glcp-(1-3)-alpha-Glcp-(1-6)-alpha-Glcp-(1-3)-alpha-Glcp-(1-3)]-alpha-Glcp-(1-3)-alpha-Glcp + 2 H2O = 2 alpha-Glcp-(1-3)-alpha-Glcp + alpha-Glcp-(1-3)-alpha-Glcp-(1-3)-alpha-Glcp-(1-3)-alpha-Glcp

Protein in Bacillus sp. (in: Bacteria): KSM.3309, gram-positive, isolated from soil [Ara 1993]; KSM-K16; KSM.3309, gram-positive, isolated from soil [Ito 1998]; L0C9D3 (isolated by screening a soil sample collected from a hot spring of Tengchong volcano in Yunnan, China) [Li 2013]
Natural substrates and products in Bacillus sp. (in: Bacteria): amylopectin + H2O -> amylose + linear maltooligosaccharides [Li 2013]
Substrates and products in Bacillus sp. (in: Bacteria): amylopectin + H2O -> maltose + maltooligosaccharides (specific cleavage of alpha 1,6-glucosidic inter-chain linkages producing essentially linear chains) [Ara 1993]; amylopectin + H2O -> maltose + maltooligosaccharides (or the beta-limit dextrins, cleaves the branching points completely in vitro) [Ara 1993]; glycogen + H2O -> maltose + maltooligosaccharides (cleaves the branching points completely in vitro) [Ara 1993]; glycogen + H2O -> maltose + maltooligosaccharides (or the beta-limit dextrins) [Ara 1993]; glycogen + H2O -> ? [Li 2013]; maize starch + H2O -> ? [Li 2013]; maltodextrin + H2O -> ? [Li 2013]; pullulan is a poor substrate [Li 2013]; soluble starch + H2O -> ? [Li 2013]; sticky rice starch + H2O -> ? [Li 2013]
Metals and ions in Bacillus sp. (in: Bacteria): Ca2+ (activates 10% at 0.5 mM, and 25% at 5 mM, Ca2+ highly stabilizes the enzyme at 80°C) [Li 2013]; Co2+ (activates 12% at 5 mM) [Li 2013]; Mn2+ (activates 28% at 0.5 mM, and 41% at 5 mM) [Li 2013]; poor effects by Na+, K+, Mg2+, Li+, and EDTA at 0.5-5 mM. Mn2+ and Mg2+ do not stabilize the enzyme at 70°C and 80°C [Li 2013]
Inhibitors (-) in Bacillus sp. (in: Bacteria): Hg2+ (52% inhibition) [Ara 1993]; N-bromosuccinimide (0.01 mg abolishes enzyme activity almost completely) [Ara 1993]; Cu2+ (complete inhibition at 0.5 mM) [Li 2013]; Fe3+ (59% inhibition at 0.5 mM, 90% at 5 mM) [Li 2013]; Hg2+ (complete inhibition at 0.5 mM) [Li 2013]; no inhibition by EDTA, citrate, maltose, and alpha-cyclodextrin [Li 2013]; phenylmethanesulfonyl fluoride (9% inhibition at 5 mM) [Li 2013]; SDS (77% inhibition at 30 mM) [Li 2013]; Sn2+ (28% inhibition at 0.5 mM, 73% at 5 mM) [Li 2013]; Urea (82% inhibition at 2 M) [Li 2013]; Zn2+ (64% inhibition at 0.5 mM, 88% at 5 mM) [Li 2013]
KM in Bacillus sp. (in: Bacteria): potatoamylopectin 0.59 mg/ml-1, oyster glycogen 0.45 mg/ml-1 [Ara 1993]
Specific activity in Bacillus sp. (in: Bacteria): 469 µmol/min/mg [Ara 1993]; 6535 U/mg, measuring 0.01 increase in absorbance at 600 nm per h at 50°C, pH 6.0, per mg protein [Li 2013]
Function in Bacillus sp. (in: Bacteria): evolution (the enzyme harbors a carbohydrate-binding module family 48 (CBM48) domain) [Li 2013]; physiological function (isoamylase catalyzes hydrolysis of alpha-D-(1,6)-glucosidic branch linkages in amylopectin and glycogen to release amylose and linear maltooligosaccharides) [Li 2013]
Subunits in Bacillus sp. (in: Bacteria): monomer (purified enzyme has monomeric structure) [Ara 1993]; monomer (1 * 100000, SDS-PAGE, 1 * 101155, sequence calculation) [Li 2013]
Molecular weight in Bacillus sp. (in: Bacteria): 65000 Da (SDS-PAGE, gel filtration) [Ara 1993]; 100000 Da (gel filtration) [Li 2013]; 101155 Da (1 * 100000, SDS-PAGE, 1 * 101155, sequence calculation) [Li 2013]
pH optimum in Bacillus sp. (in: Bacteria): 9 [Ara 1993, Ito 1998]; 6.5 (broad optimum, profile overview) [Li 2013]
pH range in Bacillus sp. (in: Bacteria): 7.5-9.5 [Ara 1993]; 5.5-9 (over 90% of maximal activity within this range, profile overview) [Li 2013]
Temperature optimum in Bacillus sp. (in: Bacteria): 55 °C [Ara 1993]; 70 °C (recombinant enzyme) [Li 2013]
pH stability in Bacillus sp. (in: Bacteria): 5-11.5 (more than 50% of the original activity detectable between pH 6.6-10.5) [Ara 1993]; 4.5-9 (purified native enzyme, 50°C, 1 h, over 70% activity remaining) [Li 2013]
Thermal stability in Bacillus sp. (in: Bacteria): 40 °C (stable up to 40°C, at temperature below 30°C and above 65°C enzyme is almost inactive) [Ara 1993]; 30-70 °C (purified native enzyme, pH 6.0, 1 h, over 70% activity remaining) [Li 2013]; 80 °C (purified native enzyme, pH 6.0, 1 h, inactivation) [Li 2013]
Cloning in Bacillus sp. (in: Bacteria): DNA and amino acid sequence determination and analysis, phylogenetic tree [Li 2013]
Purification in Bacillus sp. (in: Bacteria): native extracellular enzyme 369fold from culture supernatant by ultrafiltration, ammonium sulfate fractionation, gel filtration, two different steps of anion exchange chromatography, and dialysis, to homogeneity [Li 2013]
Application in Bacillus sp. (in: Bacteria): detergent (effective additive in dishwashing and laundry detergents) [Ara 1993, Ito 1998]; nutrition [Ara 1993]
Names used in Bacillus sp. (in: Bacteria): alkaline isoamylase (alkaliphilic Bacillus sp KSM-3309, isolated from soil) [Ara 1993, Ito 1998]; glycogen 6-glucanohydrolase [Ara 1993]; bacterial isoamylase [Ito 1998]; glycogen-6-glucanogydrolase [Li 2013]; IAM [Li 2013]

Protein in Arabidopsis thaliana: studied in [Delatte 2006, Delatte 2005]; ISA1 (O04196), ISA2 (Q8L735), ISA3 (Q9M0S5) [Wattebled 2005]; ecotype Columbia [Li 2007]; ISA1 (O04196), ISA2 (Q8L735) (ISA1 (O04196): gene isa1; ISA2 (Q8L735): gene isa2) [Facon 2013]; ISA1 (O04196), ISA2 (Q8L735) (ISA1 (O04196): isozyme ISA1; genes isa1 and isa2; ISA2 (Q8L735): isozyme ISA2; genes isa1 and isa2) [Sundberg 2013]
Natural substrates and products in Arabidopsis thaliana: glucan debranching occurs primarily at the granule surface via ISA3, but in its absence soluble branched glucans are debranched in the stroma via limit dextrinase. Isoamylase acts at the surface of the starch granule. Atisa3 mutants have more leaf starch and a slower rate of starch breakdown than wild-type plants [Delatte 2006]; AtISA1/AtISA2 isoamylase influences glucan branching pattern [Delatte 2005]; AtISA1 and AtISA2 are required for the production of a functional isoamylase-type of debranching enzyme named Iso1, the major isoamylase found in leaves. The absence of Iso1 leads to an 80% decrease in the starch content and to accumulation of water-soluble polysaccharides whose structure is similar to glycogen [Wattebled 2005]; mutant lines carrying a defect in AtISA3 display a strong starch-excess phenotype at the end of both the light and the dark phases accompanied by a small modification of the amylopectin structure [Wattebled 2005]; amylopectin + H2O -> ? [Facon 2013]; Arabidopsis starch + H2O -> ? [Facon 2013]; beta-limit dextrin + H2O -> ? [Facon 2013]; synthesis of amylopectin and phytoglycogen by associated and separated ISA1 and ISA2, respectively, overview [Sundberg 2013]
Substrates and products in Arabidopsis thaliana: starch + H2O -> linear maltooligosaccharides [Li 2007]; maize beta-limit dextrin + H2O -> ? [Sundberg 2013]; oyster glycogen + H2O -> ? [Sundberg 2013]; potato amylopectin + H2O -> ? [Sundberg 2013]
Function in Arabidopsis thaliana: Arabidopsis thaliana subunit ISA1 requires subunit ISA2 as a partner for enzymatic function. Images of purified starch granules of wild-type and mutant lines, overview [Facon 2013]; Arabidopsis thaliana subunit ISA1 requires subunit ISA2 as a partner for enzymatic function. Images of purified starch granules of wild-type and mutant lines, overview. Recombinant AtISA1 is capable of enzymatic activity if mixed with recombinant AtISA2 but does not display such function on its own [Facon 2013]; malfunction (loss of isozyme ISA1 or ISA2 causes phytoglycogen accumulation) [Sundberg 2013]; isozyme ISA1 interacts with its homologue ISA2, but no evidence for interaction with other starch biosynthetic enzymes. ISA1 and ISA2 form a heteromultimeric enzyme with ISA1 being the catalytic subunit and ISA2 subunit not catalytically active [Sundberg 2013]; physiological function (the ISA1 class of DBE is the one primarily associated with amylopectin synthesis) [Sundberg 2013]
Localisation in Arabidopsis thaliana: chloroplast (granule like structures inside the choloplast) [Delatte 2006]; chloroplast [Li 2007, Facon 2013]
Source tissue in Arabidopsis thaliana: leaf [Wattebled 2005, Li 2007, Facon 2013, Sundberg 2013]; seed [Li 2007]
Variants in Arabidopsis thaliana: construction of a single mutant line isa2-2 by T-DNA insertion mutagenesis. The isa1-1 isa2-2 double mutant line is obtained by a cross between the two corresponding single mutants and screening of the progeny by PCR amplification of genomic DNA using a T-DNA end primer and gene-specific primers. The phenotype of the isa1-1 isa2-2 double mutant is complemented but the ZmISA1 activity [Facon 2013]; construction of single mutant line isa1-1 by T-DNA insertion mutagenesis. The isa1-1 isa2-2 double mutant line is obtained by a cross between the two corresponding single mutants and screening of the progeny by PCR amplification of genomic DNA using a T-DNA end primer and gene-specific primers. The phenotype of the isa1-1 isa2-2 double mutant is complemented but the ZmISA1 activity, Zea mays ISA1 subunit is expressed via transfection with Agrobacterium tumefaciens strain GV3101 in Arabidopsis thaliana lacking endogenous ISA1 or lacking both native ISA1 and ISA2. The maize protein functions in Arabidopsis leaves to support nearly normal starch metabolism in the absence of any native ISA1 or ISA2 [Facon 2013]; D367A (site-directed mutagenesis of the catalytic nucleophile Asp-367 in ISA1, the mutation abolishes the catalytic activity of the enzyme complex) [Sundberg 2013]
Subunits in Arabidopsis thaliana: ISA1 and ISA2 proteins are subunits of the same enzyme [Delatte 2005]; x * 150000, ISA1 and ISA2 as stable dimer, SDS-PAGE [Sundberg 2013]
Molecular weight in Arabidopsis thaliana: comparable mobility in the native PAGE of native enzyme recombinnat enzyme complex [Sundberg 2013]; 150000 Da (x * 150000, ISA1 and ISA2 as stable dimer, SDS-PAGE) [Sundberg 2013]; 450000 Da (native ISA1-ISA2 complex, gel filtration) [Sundberg 2013]; 750000 Da (recombinant ISA1-ISA2 complex, gel filtration) [Sundberg 2013]
Cloning in Arabidopsis thaliana: into Agrobacterium tumefaciens strain GV310, GFP/GUS promoter fusion constructs for AtISA1, AtISA2, AtISA3 into Arabidopsis thaliana using the floral dip method [Li 2007]; gene isa1, single expression of C-terminally His8-tagged subunit in Escherichia coli strain BL21(DE3), co-expression of untagged ISA1 subunit with C-terminally His8-tagged subunit ISA2 in Escherichia coli [Facon 2013]; gene isa2, single expression of C-terminally His8-tagged subunit in Escherichia coli strain BL21(DE3) or co-expression with untagged ISA1 subunit in Escherichia coli [Facon 2013]; coexpression of wild-type His-tagged ISA1 and ISA2, and of mutant D367A ISA1 with wild-type ISA2, in Escherichia coli strain BL21(DE3) [Sundberg 2013]
Purification in Arabidopsis thaliana: recombinant C-terminally His8-tagged single subunit ISA1 or ISA1 in complex with His8-tagged ISA2 from Escherichia coli strain BL21(DE3) by nickel affinity chromatography [Facon 2013]; recombinant C-terminally His8-tagged single subunit ISA2 or His8-tagged ISA2 in complex with ISA1 from Escherichia coli strain BL21(DE3) by nickel affinity chromatography [Facon 2013]; copurification of native isozymes ISA1 and ISA2 partially from leaves by gel filtration, copurification of TAP-tagged ISA1 and ISA2 from Escherichia coli strain BL21(DE3) by tandem-affinity chromatography on TEV and calmodulin, followed by gel filtration [Sundberg 2013]
Application in Arabidopsis thaliana: analysis (bioinformatics, microarray and reporter gene analyses reveal that AtISA1 and AtISA2, AtISA2 and AtISA3 or AtISA1, AtISA2 and AtISA3 are coexpressed under certain conditions) [Li 2007]; analysis (isoamylase-type debranching enzymes (ISAs) play an important role in determining starch structure) [Sundberg 2013]
Names used in Arabidopsis thaliana: AtISA3 [Delatte 2006, Wattebled 2005]; ISA3 [Delatte 2006]; isoamylase 3 [Delatte 2006]; AtISA1/AtISA2 isoamylase [Delatte 2005]; AtISA1 [Wattebled 2005, Facon 2013]; AtISA2 [Wattebled 2005, Facon 2013]; glycogen alpha-1,6-glucanohydrolase [Li 2007]; isoamylase [Li 2007]; ISA1 [Facon 2013, Sundberg 2013]; ISA2 [Facon 2013, Sundberg 2013]; isoamylase-type starch debranching enzyme 1 [Facon 2013]; isoamylase-type starch debranching enzyme 2 [Facon 2013]; ISA [Sundberg 2013]; isoamylase-type debranching enzyme [Sundberg 2013]

Protein in Lederbergia lentus: studied in [Li 2017, Li 2016]
Natural substrates and products in Lederbergia lentus: starch + H2O -> amylose (the enzyme has the ability to attack side chains composed of 1-3 glucose residues) [Li 2017]
Substrates and products in Lederbergia lentus: glycogen + H2O -> ? [Li 2017, Li 2016]; maize amylopectin + H2O -> ? (isoamylase hydrolyses both inner and outer branching linkages of amylopectin simultaneously) [Li 2017]; maize starch + H2O -> ? [Li 2017]; no activity with amylose [Li 2017]; potato starch + H2O -> ? [Li 2017]; soluble starch + H2O -> ? [Li 2017]; waxy rice starch + H2O -> ? [Li 2017]
kcat in Lederbergia lentus: 212 s-1 for glycogen (mutant enzyme N513V, at pH 6.0 and 50°C) [Li 2016]; 286 s-1 for glycogen (mutant enzyme N513K, at pH 6.0 and 50°C) [Li 2016]; 298 s-1 for glycogen (mutant enzyme G608K, at pH 6.0 and 50°C) [Li 2016]; 433 s-1 for glycogen (mutant enzyme G608A, at pH 6.0 and 50°C) [Li 2016]; 472 s-1 for glycogen (mutant enzyme N513A, at pH 6.0 and 50°C) [Li 2016]; 510 s-1 for glycogen (mutant enzyme R505A, at pH 6.0 and 50°C) [Li 2016]; 597 s-1 for glycogen (mutant enzyme R505P, at pH 6.0 and 50°C) [Li 2016]; 660 s-1 for glycogen (wild type enzyme, at pH 6.0 and 50°C) [Li 2016]; 890 s-1 for glycogen (mutant enzyme R505E, at pH 6.0 and 50°C) [Li 2016]; 904 s-1 for glycogen (mutant enzyme G608V, at pH 6.0 and 50°C) [Li 2016]
Specific activity in Lederbergia lentus: 1130 units/mg, mutant enzyme R505E, at pH 6.0 and 50°C. One unit of enzyme activity is defined as the amount of enzyme capable of resulting 0.01 increase in absorbance at 600 nm per h [Li 2016]; 1326 units/mg, mutant enzyme G608V, at pH 6.0 and 50°C. One unit of enzyme activity is defined as the amount of enzyme capable of resulting 0.01 increase in absorbance at 600 nm per h [Li 2016]; 232 units/mg, mutant enzyme N513V, at pH 6.0 and 50°C. One unit of enzyme activity is defined as the amount of enzyme capable of resulting 0.01 increase in absorbance at 600 nm per h [Li 2016]; 475 units/mg, mutant enzyme G608K, at pH 6.0 and 50°C. One unit of enzyme activity is defined as the amount of enzyme capable of resulting 0.01 increase in absorbance at 600 nm per h [Li 2016]; 487 units/mg, mutant enzyme N513K, at pH 6.0 and 50°C. One unit of enzyme activity is defined as the amount of enzyme capable of resulting 0.01 increase in absorbance at 600 nm per h [Li 2016]; 614 units/mg, mutant enzyme N513A, at pH 6.0 and 50°C. One unit of enzyme activity is defined as the amount of enzyme capable of resulting 0.01 increase in absorbance at 600 nm per h [Li 2016]; 642 units/mg, mutant enzyme R505A, at pH 6.0 and 50°C. One unit of enzyme activity is defined as the amount of enzyme capable of resulting 0.01 increase in absorbance at 600 nm per h [Li 2016]; 677 units/mg, mutant enzyme G608A, at pH 6.0 and 50°C. One unit of enzyme activity is defined as the amount of enzyme capable of resulting 0.01 increase in absorbance at 600 nm per h [Li 2016]; 801 units/mg, mutant enzyme R505P, at pH 6.0 and 50°C. One unit of enzyme activity is defined as the amount of enzyme capable of resulting 0.01 increase in absorbance at 600 nm per h [Li 2016]; 995 units/mg, wild type enzyme, at pH 6.0 and 50°C. One unit of enzyme activity is defined as the amount of enzyme capable of resulting 0.01 increase in absorbance at 600 nm per h [Li 2016]
Variants in Lederbergia lentus: G608A (the kcat/Km values and the specific activity of the mutant are decreased as compared to the wild type enzyme) [Li 2016]; G608K (the kcat/Km values and the specific activity of the mutant are decreased as compared to the wild type enzyme) [Li 2016]; G608V (the kcat/Km values of the mutant are promoted by 49% and the specific activity increases by 33% as compared to the wild type enzyme) [Li 2016]; N513A (the kcat/Km values of the mutant are slightly decreased and the specific activity is decreased as compared to the wild type enzyme) [Li 2016]; N513K (the kcat/Km values and the specific activity of the mutant are decreased as compared to the wild type enzyme) [Li 2016]; N513V (the kcat/Km values and the specific activity of the mutant are strongly decreased as compared to the wild type enzyme) [Li 2016]; R505A (the kcat/Km values of the mutant are promoted and the specific activity is decreased as compared to the wild type enzyme) [Li 2016]; R505E (the acidic stability is enhanced and the specific activity of the mutant is increased by 13% compared to the wild type enzyme) [Li 2016]; R505P (the thermal stability of the mutant is enhanced compared to the wild type enzyme) [Li 2016]
Subunits in Lederbergia lentus: monomer (1 * 108000, SDS-PAGE) [Li 2017]; x * 100000, SDS-PAGE [Li 2016]
pH optimum in Lederbergia lentus: 6 [Li 2017]
Temperature optimum in Lederbergia lentus: 70 °C [Li 2017]
pH stability in Lederbergia lentus: 4.5 (during 10 h incubation at pH 4.5 and 20°C, the activity of wild type enzyme rapidly declines with the increase of time until 35% of its initial activity is retained) [Li 2016]
Thermal stability in Lederbergia lentus: 80 °C (the wild type enzyme loses 50% of its initial activity after 1 h at 80°C) [Li 2016]
Cloning in Lederbergia lentus: expressed in Escherichia coli BL21(DE3) cells [Li 2017, Li 2016]
Purification in Lederbergia lentus: ammonium sulfate precipitation, Ni-NTA column chromatography, and Superdex 200 gel filtration [Li 2017]; HiTrap chelating column chromatography [Li 2016]
Names used in Lederbergia lentus: glycogen-6-glucanohydrolase [Li 2017, Li 2016]; IAM [Li 2016]

Protein in Solanum tuberosum: potato, L. cul. var. "Danshaku" [Ishizaki 1983]; Q84YG5, Q84YG6, Q84YG7 (Q84YG5: isozyme Stisa2; Q84YG6: isozyme Stisa2; Q84YG7: isozyme Stisa1) [Hussain 2003]; multimeric complex of Stisa1 and Stisa2 [Bustos 2004]
Natural substrates and products in Solanum tuberosum: starch + H2O -> ? [Ishizaki 1983]; involved in starch synthesis [Hussain 2003]
Substrates and products in Solanum tuberosum: amylopectin + H2O -> maltose + maltooligosaccharides (or the beta-limit dextrins, cleaves the branching points completely in vitro; product: hydrolysis of beta-limit dextrins forming maltotriose as main reaction product) [Ishizaki 1983]; amylose + H2O -> ? (short chain) [Ishizaki 1983]; glycogen + H2O -> maltose + maltooligosaccharides (cleaves the branching points completely in vitro) [Ishizaki 1983]; glycogen + H2O -> maltose + maltooligosaccharides (or the beta-limit dextrins) [Ishizaki 1983]; maltopentaose + H2O -> ? (sugar immobilized on Sepharose 4B) [Ishizaki 1983]; direct debranching enzyme, attacks unmodified glycogen and/or amylopectin with hydrolysis of the 1,6-bond, smallest substrate is not known [Ishizaki 1983]; distinguished from alpha-dextrin endo-1,6-alpha-glucosidase, EC 3.2.1.41, by the inability of isoamylase to attack pullulan, and by limited action on alpha-limit dextrins, action on glycogen however is complete in contrast to limited action by alpha-dextrin glucanohydrolase, 1,6-linkage hydrolysed only at branch point [Ishizaki 1983]; phythoglycogen + H2O -> ? (highly branched polysaccharide, complete hydrolysis of the alpha-1,6-glucosidic bonds) [Ishizaki 1983]; starch + H2O -> ? (soluble starch, immobilized on Sepharose 4B) [Ishizaki 1983]; amylopectin + H2O -> ? [Hussain 2003]; beta-limit dextrin + H2O -> ? [Hussain 2003]; beta-limit dextrin + H2O -> ? (best substrate) [Hussain 2003]; beta-limit dextrin + H2O -> ? (medium activity) [Hussain 2003]; phytoglycogen + H2O -> ? [Hussain 2003]; phytoglycogen + H2O -> ? (little activity) [Hussain 2003]; potato starch, boiled + H2O -> ? (best substrate) [Hussain 2003]; potato starch, boiled + H2O -> ? (little activity) [Hussain 2003]; pullulan + H2O -> ? [Hussain 2003]; pullulan + H2O -> ? (little activity) [Hussain 2003]
Activators (+) in Solanum tuberosum: Triton X-100 (reagent in the preincubation mixture at concentrations 0.05-1% activates the enzyme by 45-72%) [Ishizaki 1983]
Inhibitors (-) in Solanum tuberosum: p-chloromercuribenzoate (reversible inactivation) [Ishizaki 1983]
Specific activity in Solanum tuberosum: 8 µmol/min/mg [Ishizaki 1983]
Source tissue in Solanum tuberosum: tuber [Ishizaki 1983, Bustos 2004]
Variants in Solanum tuberosum: transgenic plants expressing antisense RNA for Stisa1 or Stisa2, accumulate small amounts of soluble glucan and large numbers of tiny starch granules [Bustos 2004]
Subunits in Solanum tuberosum: dimer (1 * 83000 + 1 * 95000) [Ishizaki 1983]; associated with Stisa1 to form a multimeric complex [Hussain 2003]; associated with Stisa2 to form a multimeric complex [Hussain 2003]
Molecular weight in Solanum tuberosum: 83000 Da (1 * 83000 + 1 * 95000) [Ishizaki 1983]; 95000 Da (1 * 83000 + 1 * 95000) [Ishizaki 1983]; 178000 Da (native enzyme) [Ishizaki 1983]; 520000 Da (gel filtration) [Ishizaki 1983]
pH optimum in Solanum tuberosum: 5.5-6 (amylopectin) [Ishizaki 1983]
pH range in Solanum tuberosum: 4-8 (not active below, amylopectin) [Ishizaki 1983]
Temperature range in Solanum tuberosum: 60 °C (not active above, amylopectin) [Ishizaki 1983]
Thermal stability in Solanum tuberosum: 45 °C [Ishizaki 1983]; 50 °C (amylopectin, incubated in the absence of substrate enzyme stable only up to 45°C) [Ishizaki 1983]
Purification in Solanum tuberosum: partial [Hussain 2003]
Names used in Solanum tuberosum: potato isoamylase [Ishizaki 1983]

Protein in Chlamydomonas reinhardtii: studied in [Dauvillee 2001, Dauvillee 2000]; A8IQR3, Isa1 (Q7X8Q2) [Sim 2014]
Substrates and products in Chlamydomonas reinhardtii: amylopectin + H2O -> ? [Dauvillee 2000, Sim 2014]; no substrate: pullulan, glycogen [Dauvillee 2000]; beta-limit dextrin + H2O -> ? [Sim 2014]; glycogen + H2O -> ? [Sim 2014]; pullulan is a poor substrate [Sim 2014]; starch + H2O -> ? (specific hydrolysis of alpha-1,6-glucosidic linkages; product: detection of aminobenzamide-labeled maltooligosaccharide products, overview) [Sim 2014]
Function in Chlamydomonas reinhardtii: evolution (subunit ISA1 is a family 13 glycoside hydrolase, which has activity for hydrolyzing alpha-1,6-glucosidic linkages corresponding to branch points of growing amylopectin molecules) [Sim 2014]; evolution (subunit ISA2 is a family 13 glycoside hydrolase, but its putative catalytic residues are altered, rendering it enzymatically inactive. Despite its inactivity, ISA2 is evolutionarily conserved in plants, and has been suggested to play a role as a regulatory subunit for ISA1) [Sim 2014]; malfunction (mutants of the STA8 locus accumulate both phytoglycogen and a reduced amount of high amylose starch) [Sim 2014]; malfunction (mutation of the STA7 locus leads to a very severe reduction of starch content and its replacement by a water-soluble polysaccharide phytoglycogen) [Sim 2014]; subunit ISA2 interacts physically with ISA1, presence of both homomeric ISA1 and heteromeric ISA1-ISA2 complexes in vivo [Sim 2014]; subunit ISA2 interacts physically with ISA1, presence of both homomeric ISA1 and heteromeric ISA1-ISA2 complexes in vivo. Subunit ISA1 enzyme is also partially functional without subunit ISA2 [Sim 2014]; physiological function (starch debranching enzymes isoamylase 1 and 2, ISA1 and ISA2, are known to exist in a large complex and are involved in the biosynthesis and crystallization of starch. The function of the complex is to remove misplaced branches of growing amylopectin molecules, which would otherwise prevent the association and crystallization of adjacent linear chains) [Sim 2014]; physiological function (starch debranching enzymes isoamylase 1 and 2, ISA1 and ISA2, are known to exist in a large complex and are involved in the biosynthesis and crystallization of starch. The function of the complex is to remove misplaced branches of growing amylopectin molecules, which would otherwise prevent the association and crystallization of adjacent linear chains. ISA2 plays a role as a regulatory subunit for ISA1) [Sim 2014]
Variants in Chlamydomonas reinhardtii: mutant sta8, about 35% residual enzymic activity, loss of two out of three activity bands in zymogram gels, loss of about 50% of mass of the multimeric complex [Dauvillee 2001]; functional complementation of sta8 mutant strains BafV13 and BafO6 with ISA2 or ISA2-HA, overview [Sim 2014]
Subunits in Chlamydomonas reinhardtii: enzymic activity lies within a 88000 Da subunit of a multimeric enzyme complex [Dauvillee 2000]; homodimer (2 * 93000, subunit ISA1, crystal structure analysis and SDS-PAGE) [Sim 2014]
Molecular weight in Chlamydomonas reinhardtii: 93000 Da (2 * 93000, subunit ISA1, crystal structure analysis and SDS-PAGE) [Sim 2014]; 180000 Da (subunit ISA1, crystal structure analysis and SDS-PAGE) [Sim 2014]
pH optimum in Chlamydomonas reinhardtii: 7 (assay at) [Sim 2014]
Storage in Chlamydomonas reinhardtii: -80°C, two weeks, 30% loss of activity [Dauvillee 2000]
Crystal structure in Chlamydomonas reinhardtii: purified subunit ISA1 alone and in complex with maltoheptaose, X-ray diffraction structure determination at 2.3 A and 2.4 A, respectively [Sim 2014]; purified subunit ISA1 alone and in complex with maltoheptaose, X-ray diffrcation structure determination at 2.3 A and 2.4 A, respectively. The subunit structure includes highly conserved catalytic (beta/alpha)8 A-domain (aa 184-750), N-terminal beta-sandwich domain (aa 76-183), and C-terminal beta-sandwich domain (aa 751-875) [Sim 2014]
Cloning in Chlamydomonas reinhardtii: the STA7 locus encodes ISA1, recombinant expression of His-tagged subunit ISA1 in Escherichia coli strain BL21(DE3) [Sim 2014]; the STA8 locus encodes ISA2, recombinant expression of HA-tagged ISA2 in strain BafV13 and BafO6 [Sim 2014]
Purification in Chlamydomonas reinhardtii: recombinant His-tagged subunit ISA1 from Escherichia coli strain BL21(DE3) by nickel affinity chromatography [Sim 2014]
Names used in Chlamydomonas reinhardtii: CrISA1 [Sim 2014]; ISA1 [Sim 2014]; ISA2 [Sim 2014]; isoamylase 1 [Sim 2014]; isoamylase 2 [Sim 2014]; starch debranching enzyme [Sim 2014]

Protein in Saccharolobus solfataricus: ATCC 35092 [Fang 2005, Park 2007a]; studied in [Woo 2008]
Substrates and products in Saccharolobus solfataricus: amylopectin + H2O -> linear maltooligosaccharides [Park 2007a]; glycogen + H2O -> linear maltooligosaccharides [Park 2007a]; TreX from Sulfolobus solfataricus shows dual activities for alpha-1,4-transferase, EC 2.4.1.25 and alpha-1,6-glucosidase, EC 3.2.1.68, bifunctional mechanism, substrate glycogen, overview. TreX exhibits two different active-site configurations depending on its oligomeric state [Woo 2008]
Variants in Saccharolobus solfataricus: mutations in the N-terminal region result in a sharp increase in alpha-1,4-transferase activity and a reduced level of alpha-1,6-glucosidase activity, overview [Woo 2008]
Subunits in Saccharolobus solfataricus: trimer [Fang 2005]; dimer or tetramer (the enzyme exists in two oligomeric states in solution, as a dimer and tetramer) [Woo 2008]; the structural lid, amino acids 99-97, at the active site generated by the tetramerization is closely associated with the bifunctionality and in particular with the alpha-1,4-transferase activity [Woo 2008]
Molecular weight in Saccharolobus solfataricus: 830000 Da (SDS-PAGE) [Park 2007a]
pH optimum in Saccharolobus solfataricus: 5 [Fang 2005]; 5.5 [Park 2007a]; 5.5 (assay at) [Woo 2008]
Temperature optimum in Saccharolobus solfataricus: 75 °C [Fang 2005, Park 2007a]
Temperature range in Saccharolobus solfataricus: 40-70 °C (assay at) [Woo 2008]
Thermal stability in Saccharolobus solfataricus: 4 °C (recombinant wild-type and His-tagged enzyme are more stable at room temperature than at 4°C) [Fang 2005]; 21 °C (recombinant wild-type and His-tagged enzyme are more stable at room temperature than at 4°C) [Fang 2005]; 75 °C (2 h, recombinant wild-type enzyme and His-tagged enzyme are sstable) [Fang 2005]; 80 °C (2 h, recombinant wild-type enzyme and His-tagged enzyme are sstable) [Fang 2005]
Crystal structure in Saccharolobus solfataricus: TreX in complex with an acarbose ligand, microbatch method under oil at 18°C, dimeric crystal from 16% PEG 8000, 0.2 M NaCl, and 0.1 M CHES buffer, pH 9.5, tetrameric crystal form from 2.2 M ammonium phosphate and 0.1 M Tris-HCl buffer, pH 8.5. For the acarbose intermediate complex crystal, 0.1% acarbose is added to the protein, followed by incubation for 1 h prior to the setup of the crystal in 8% PEG 3000, 0.2M lithium sulfate, and 0.1 M imidazole buffer, pH 8.0, cyroprotection by 20% glycerol in mother liquor, in both crystal forms, the asymmetric unit consists of one dimer, X-ray diffraction structure determination and analysis at 2.8-3.0 A resolution [Woo 2008]
Cloning in Saccharolobus solfataricus: cloned to an expression vector with a T7lac promoter. Both wild-type and His-tagged isoamylases are expressed in Escherichia coli [Fang 2005]; expression of in Escherichia coli [Park 2007a]; expression of wild-type and mutant enzymes in Escherichia coli, sequence comparison [Woo 2008]
Purification in Saccharolobus solfataricus: recombinant wild-type and His-tagged enzyme [Fang 2005]; recombinant protein by His tag column chromatography [Park 2007a]; recombinant wild-type and mutant enzymes from Escherichia coli by nickel affinity chromatography [Woo 2008]
Application in Saccharolobus solfataricus: degradation (thermophilic enzyme shows a potential to be used in industry to degrade the debranching points of starch at a high temperature) [Fang 2005]
Names used in Saccharolobus solfataricus: glycogen alpha-1,6-glucanohydrolase [Park 2007a]; isoamylase [Park 2007a]; TreX (trehalose gene cluster has isoamylase activities) [Park 2007a]; alpha-1,6-glucosidase [Woo 2008]; glycogen-debranching enzyme [Woo 2008]; TreX [Woo 2008]

References:
[Ishizaki 1983] Ishizaki, Y.; Taniguchi, H.; Maruyama, Y.; Nakamura, M. Debranching enzymes of potato tubers (Solanum tuberosum L.). I. Purification and some properties of potato isoamylase (1983), Agric. Biol. Chem., 47, 771-779.
[Ara 1993] Ara, K.; Saeki, K.; Ito, S. Purification and characterization of an alkaline isomylase from an alkalophilic strain of Bacillus (1993), J. Gen. Microbiol., 139, 781-786.
[Ito 1998] Ito, S.; Kobayashi, T.; Ara, K.; Ozaki, K.; Kawai, S.; Hatada, Y. Alkaline detergent enzymes from alkaliphiles: enzymatic properties, genetics, and structures (1998), Extremophiles, 2, 185-190.
[Hussain 2003] Hussain, H.; Mant, A.; Seale, R.; Zeeman, S.; Hinchliffe, E.; Edwards, A.; Hylton, C.; Bornemann, S.; Smith, A.M.; Martin, C.; Bustos, R. Three isoforms of isoamylase contribute different catalytic properties for the debranching of potato glucans (2003), Plant Cell, 15, 133-149.
[Dauvillee 2001] Dauvillee, D.; Colleoni, C.; Mouille, G.; Morell, M.K.; d'Hulst, C.; Wattebled, F.; Lienard, L.; Delvalle, D.; Ral, J.P.; Myers, A.M.; Ball, S.G. Biochemical characterization of wild-type and mutant isoamylases of Chlamydomonas reinhardtii supports a function of the multimeric enzyme organization in amylopectin maturation (2001), Plant Physiol., 125, 1723-1731.
[Dauvillee 2000] Dauvillee, D.; Mestre, V.V.; Colleoni, C.; Slomianny, M.; Mouille, G.; Delrue, B.; d'Hulst, C.; Bliard, C.; Nuzillard, J.; Ball, S. The debranching enzyme complex missing in glycogen accumulating mutants of Chlamydomonas reinhardtii displays an isoamylase-type specificity (2000), Plant Sci., 157, 145-156.
[Bustos 2004] Bustos, R.; Fahy, B.; Hylton, C.M.; Seale, R.; Nebane, N.M.; Edwards, A.; Martin, C.; Smith, A.M. Starch granule initiation is controlled by a heteromultimeric isoamylase in potato tubers (2004), Proc. Natl. Acad. Sci. USA, 101, 2215-2220.
[Delatte 2006] Delatte, T.; Umhang, M.; Trevisan, M.; Eicke, S.; Thorneycroft, D.; Smith, S.M.; Zeeman, S.C. Evidence for distinct mechanisms of starch granule breakdown in plants (2006), J. Biol. Chem., 281, 12050-12059.
[Fang 2005] Fang, T.; Tseng, W.; Yu, C.; Shih, T. Characterization of the thermophilic isoamylase from the thermophilic archaeon Sulfolobus solfataricus ATCC 35092 (2005), J. Mol. Catal. B, 33, 99-107.
[Delatte 2005] Delatte, T.; Trevisan, M.; Parker, M.L.; Zeeman, S.C. Arabidopsis mutants Atisa1 and Atisa2 have identical phenotypes and lack the same multimeric isoamylase, which influences the branch point distribution of amylopectin during starch synthesis (2005), Plant J., 41, 815-830.
[Wattebled 2005] Wattebled, F.; Dong, Y.; Dumez, S.; Delvalle, D.; Planchot, V.; Berbezy, P.; Vyas, D.; Colonna, P.; Chatterjee, M.; Ball, S.; D'Hulst, C. Mutants of Arabidopsis lacking a chloroplastic isoamylase accumulate phytoglycogen and an abnormal form of amylopectin (2005), Plant Physiol., 138, 184-195.
[Park 2007a] Park, H.S.; Park, J.T.; Kang, H.K.; Cha, H.; Kim, D.S.; Kim, J.W.; Park, K.H. TreX from Sulfolobus solfataricus ATCC 35092 displays isoamylase and 4-alpha-glucanotransferase activities (2007), Biosci. Biotechnol. Biochem., 71, 1348-1352.
[Li 2007] Li, L.; Ilarslan, H.; James, M.G.; Myers, A.M.; Wurtele, E.S. Genome wide co-expression among the starch debranching enzyme genes AtISA1, AtISA2, and AtISA3 in Arabidopsis thaliana (2007), J. Exp. Bot., 58, 3323-3342.
[Woo 2008] Woo, E.J.; Lee, S.; Cha, H.; Park, J.T.; Yoon, S.M.; Song, H.N.; Park, K.H. Structural Insight into the Bifunctional Mechanism of the Glycogen-debranching Enzyme TreX from the Archaeon Sulfolobus solfataricus (2008), J. Biol. Chem., 283, 28641-28648.
[Sim 2014] Sim, L.; Beeren, S.R.; Findinier, J.; Dauvillee, D.; Ball, S.G.; Henriksen, A.; Palcic, M.M. Crystal structure of the Chlamydomonas starch debranching enzyme isoamylase ISA1 reveals insights into the mechanism of branch trimming and complex assembly (2014), J. Biol. Chem., 289, 22991-23003.
[Li 2013] Li, Y.; Niu, D.; Zhang, L.; Wang, Z.; Shi, G. Purification, characterization and cloning of a thermotolerant isoamylase produced from Bacillus sp. CICIM 304 (2013), J. Ind. Microbiol. Biotechnol., 40, 437-446.
[Facon 2013] Facon, M.; Lin, Q.; Azzaz, A.M.; Hennen-Bierwagen, T.A.; Myers, A.M.; Putaux, J.L.; Roussel, X.; DHulst, C.; Wattebled, F. Distinct functional properties of isoamylase-type starch debranching enzymes in monocot and dicot leaves (2013), Plant Physiol., 163, 1363-1375.
[Sundberg 2013] Sundberg, M.; Pfister, B.; Fulton, D.; Bischof, S.; Delatte, T.; Eicke, S.; Stettler, M.; Smith, S.M.; Streb, S.; Zeeman, S.C. The heteromultimeric debranching enzyme involved in starch synthesis in Arabidopsis requires both isoamylase1 and isoamylase2 subunits for complex stability and activity (2013), PLoS ONE, 8, e75223.
[Li 2017] Li, Y.; Xu, J.; Zhang, L.; Ding, Z.; Gu, Z.; Shi, G. Investigation of debranching pattern of a thermostable isoamylase and its application for the production of resistant starch (2017), Carbohydr. Res., 446-447, 93-100 .
[Li 2016] Li, Y.; Zhang, L.; Ding, Z.; Gu, Z.; Shi, G. Engineering of isoamylase improvement of protein stability and catalytic efficiency through semi-rational design (2016), J. Ind. Microbiol. Biotechnol., 43, 3-12 .